Polyribonucleotide nucleotidyltransferase (pnp, b3164, UniProt P05055); also called Polynucleotide phosphorylase, PNPase

Organism: Escherichia coli K-12 MG1655
EC: 2.7.7.8
Location: Cytoplasm.
General function: Involved in RNA binding
Specific function: Involved in mRNA degradation. Hydrolyzes single-stranded polyribonucleotides processively in the 3'- to 5'-direction

Reactions
RNA + Phosphate <=> RNA + ADP (R00437)
RNA + Phosphate <=> RNA + CDP (R00440)
RNA + Phosphate <=> NDP (R07282)
RNA + Phosphate <=> RNA + Uridine 5'-diphosphate
RNA + Phosphate <=> RNA + Guanosine diphosphate
RNA(n+1) + Inorganic phosphate => RNA(n) + a nucleoside diphosphate
RNA + Phosphate <=> ADP

Metabolites
ADP; CDP; Guanosine diphosphate; Inorganic phosphate; Phosphate; Uridine 5'-diphosphate

Gene Ontology
Component: intracellular membrane-bounded organelle; membrane-bounded organelle; mitochondrion; organelle
Function: 3'-5' exonuclease activity; 3'-5'-exoribonuclease activity; binding; catalytic activity; exonuclease activity; hydrolase activity; hydrolase activity, acting on ester bonds; nuclease activity; nucleic acid binding; nucleotidyltransferase activity; polyribonucleotide nucleotidyltransferase activity; RNA binding; transferase activity; transferase activity, transferring phosphorus-containing groups
Process: cellular macromolecule metabolic process; macromolecule metabolic process; metabolic process; mRNA catabolic process; RNA catabolic process; RNA metabolic process; RNA processing

References
PMID 9278503, PMID 9008164, PMID 3005122, PMID 16738553, PMID 9298646, PMID 6382163, PMID 15554978, PMID 2432069, PMID 16079137